SPAK/MAPK signaling pathway mediates the role of cytokines
Flare-up of cytokines in rheumatoid arthritis and their role in triggering depression: Shared common function and their possible applications in treatment (Review). Chunhai Zhang. Biomed Rep. 2021 Jan;14(1):16. PMC7694594, F3

SPAK/MAPK signaling pathway mediates the role of cytokines. IL, interleukin; TNF-α, tumor necrosis factor-α; RA, rheumatoid arthritis.
